Wheat Elongator Subunit 4 Negatively Regulates Freezing Tolerance by Regulating Ethylene Accumulation
Wheat Elongator Subunit 4 Negatively Regulates Freezing Tolerance by Regulating Ethylene Accumulation. Kai Wang, et al. Int J Mol Sci. 2022 Jul;23(14):7634. PMC9324374, F7

Proposed model of TaELP4 negatively regulates freezing tolerance. Freezing stress induces TaELP4 expression, which elevates the histone H3K9/14ac levels of AtACS2 and AtACS6, and increases expression of AtACS2 and AtACS6, resulting in more ethylene content accumulated. Ethylene signaling negatively regulates CBFs-COR pathway to reduce freezing tolerance.
